Relations of Homo sapiens BLNK in PhosphoSitePlus, through Pathway Commons

BLNK has its phosphorylation controlled by SYK [PMID 9697839, 12456653, 15219998, 21394647, 24667141, 36409827 and 2 more].
BLNK has its state changed by SYK [PMID 9341187, 9697839, 9705962, 11071869, 11449366, 11909947 and 9 more].